Selenocysteinyl-tRNA(Sec) biosynthesis in Legionella pneumophila subsp. pneumophila (strain Philadelphia 1 / ATCC 33152 / DSM 7513)

Class: Aminoacyl-tRNA biosynthesis

Sub-pathway: L-seryl-tRNA(Sec) from L-serine and tRNA(Sec)
Step 1 of 1: Serine--tRNA ligase, gene serS (lpg0513), UniProt Q5ZY59, EC 6.1.1.11
  tRNA(Ser) + L-serine + ATP = L-seryl-tRNA(Ser) + AMP + diphosphate + H(+) [RHEA:12292]
  tRNA(Sec) + L-serine + ATP = L-seryl-tRNA(Sec) + AMP + diphosphate + H(+) [RHEA:42580]
  Location: Cytoplasm
  Function: Catalyzes the attachment of serine to tRNA(Ser). Is also able to aminoacylate tRNA(Sec) with serine, to form the misacylated tRNA L-seryl-tRNA(Sec), which will be further converted into selenocysteinyl-tRNA(Sec).
  Evidence for the pathway: by sequence model
